MPV17
Organism: Homo sapiens
Identifier: P39210
Protein name: Mitochondrial inner membrane protein Mpv17

Regulation collected from pathway and interaction resources:
- ZNF205 (Transcriptional repressor RHIT) represses transcription of MPV17 [GOA; PMID 20231359]

Intercellular roles and location: intracellular, transmembrane